Soman
Mammalia, Comparative Toxicogenomics Database, MeSH D012999

Interactions in context:
- PON1 protein alternative form results in decreased susceptibility to Soman (PMID 27083144)
- PON1 protein alternative form results in increased metabolism of Soman (PMID 27083144)
